Hierarchy: KEGG Modules (part 2 of 2)
KEGG BRITE hierarchy ko00002

## Pathway modules
    M00056 O-glycan biosynthesis, mucin type core [PATH:map00512 map01100]
    M00872 O-glycan biosynthesis, mannose type (core M3) [PATH:map00515 map01100]
    M00065 GPI-anchor biosynthesis, core oligosaccharide [PATH:map00563 map01100]
    M00983 GPI-anchor remodeling [PATH:map00563 map01100]
    M00070 Glycosphingolipid biosynthesis, lacto-series, LacCer => Lc4Cer [PATH:map00601 map01100]
    M00071 Glycosphingolipid biosynthesis, neolacto-series, LacCer => nLc4Cer [PATH:map00601 map01100]
    M00068 Glycosphingolipid biosynthesis, globo-series, LacCer => Gb4Cer [PATH:map00603 map01100]
    M00069 Glycosphingolipid biosynthesis, ganglio series, LacCer => GT3 [PATH:map00604 map01100]
  Glycosaminoglycan metabolism
    M00057 Glycosaminoglycan biosynthesis, linkage tetrasaccharide [PATH:map00532 map00534 map01100]
    M00058 Glycosaminoglycan biosynthesis, chondroitin sulfate backbone [PATH:map00532 map01100]
    M00059 Glycosaminoglycan biosynthesis, heparan sulfate backbone [PATH:map00534 map01100]
    M00076 Dermatan sulfate degradation [PATH:map00531 map01100]
    M00077 Chondroitin sulfate degradation [PATH:map00531 map01100]
    M00078 Heparan sulfate degradation [PATH:map00531 map01100]
    M00079 Keratan sulfate degradation [PATH:map00531 map01100]
  Lipopolysaccharide metabolism
    M00060 KDO2-lipid A biosynthesis, Raetz pathway, LpxL-LpxM type [PATH:map00540 map01100]
    M00866 KDO2-lipid A biosynthesis, Raetz pathway, non-LpxL-LpxM type [PATH:map00540 map01100]
    M00867 KDO2-lipid A modification pathway [PATH:map00540 map01100]
  Other polysaccharide metabolism
    M00888 Galactofuranan biosynthesis, decaprenyl phosphate + UDP-GlcNAc (+ dTDP-Rha/UDP-Galf) => GL-5 [PATH:map00572 map01100]
Metabolism of cofactors and vitamins
  Cofactor and vitamin metabolism
    M00127 Thiamine biosynthesis, prokaryotes, AIR (+ DXP/tyrosine) => TMP/TPP [PATH:map00730 map01240 map01100]
    M00895 Thiamine biosynthesis, prokaryotes, AIR (+ DXP/glycine) => TMP/TPP [PATH:map00730 map01240 map01100]
    M00896 Thiamine biosynthesis, archaea, AIR (+ NAD+) => TMP/TPP [PATH:map00730 map01240 map01100]
    M00897 Thiamine biosynthesis, plants, AIR (+ NAD+) => TMP/thiamine/TPP [PATH:map00730 map01240 map01100]
    M00898 Thiamine biosynthesis, pyridoxal-5P => TMP/thiamine/TPP [PATH:map00730 map01240 map01100]
    M00899 Thiamine salvage pathway, HMP/HET => TMP [PATH:map00730 map01100]
    M00125 Riboflavin biosynthesis, plants and bacteria, GTP => riboflavin/FMN/FAD [PATH:map00740 map01240 map01100 map01110]
    M00911 Riboflavin biosynthesis, fungi, GTP => riboflavin/FMN/FAD [PATH:map00740 map01240 map01100]
    M00124 Pyridoxal phosphate biosynthesis, erythrose-4P => pyridoxal-P [PATH:map00750 map01240 map01100]
    M00916 Pyridoxal phosphate biosynthesis, R5P + glyceraldehyde-3P + glutamine => pyridoxal-P [PATH:map00750 map01240 map01100]
    M00115 NAD biosynthesis, aspartate => quinolinate => NAD [PATH:map00760 map01240 map01100]
    M00912 NAD biosynthesis, tryptophan => quinolinate => NAD [PATH:map00380 map00760 map01240 map01100]
    M00810 Nicotine degradation, pyridine pathway, nicotine => 2,6-dihydroxypyridine/succinate semialdehyde [PATH:map00760 map01100 map01120]
    M00811 Nicotine degradation, pyrrolidine pathway, nicotine => succinate semialdehyde [PATH:map00760 map01100 map01120]
    M00622 Nicotinate degradation, nicotinate => fumarate [PATH:map00760 map01100 map01120]
    M00119 Pantothenate biosynthesis, valine/L-aspartate => pantothenate [PATH:map00770 map01240 map01100 map01110]
    M00913 Pantothenate biosynthesis, 2-oxoisovalerate/spermine => pantothenate [PATH:map00770 map01240 map01100]
    M00120 Coenzyme A biosynthesis, pantothenate => CoA [PATH:map00770 map01240 map01100]
    M00914 Coenzyme A biosynthesis, archaea, 2-oxoisovalerate => 4-phosphopantoate => CoA [PATH:map00770 map01240 map01100]
    M00572 Pimeloyl-ACP biosynthesis, BioC-BioH pathway, malonyl-ACP => pimeloyl-ACP [PATH:map00780 map01240 map01100]
    M00123 Biotin biosynthesis, pimeloyl-ACP/CoA => biotin [PATH:map00780 map01240 map01100]
    M00950 Biotin biosynthesis, BioU pathway, pimeloyl-ACP/CoA => biotin [PATH:map00780 map01240 map01100]
    M00573 Biotin biosynthesis, BioI pathway, long-chain-acyl-ACP => pimeloyl-ACP => biotin [PATH:map00780 map01240 map01100]
    M00577 Biotin biosynthesis, BioW pathway, pimelate => pimeloyl-CoA => biotin [PATH:map00780 map01240 map01100]
    M00881 Lipoic acid biosynthesis, plants and bacteria, octanoyl-ACP => dihydrolipoyl-E2/H [PATH:map00785 map01240 map01100]
    M00882 Lipoic acid biosynthesis, eukaryotes, octanoyl-ACP => dihydrolipoyl-H [PATH:map00785 map01240 map01100]
    M00883 Lipoic acid biosynthesis, animals and bacteria, octanoyl-ACP => dihydrolipoyl-H => dihydrolipoyl-E2 [PATH:map00785 map01240 map01100]
    M00884 Lipoic acid biosynthesis, octanoyl-CoA => dihydrolipoyl-E2 [PATH:map00785 map01240 map01100]
    M00126 Tetrahydrofolate biosynthesis, GTP => THF [PATH:map00790 map00670 map01240 map01100]
    M00840 Tetrahydrofolate biosynthesis, mediated by ribA and trpF, GTP => THF [PATH:map00790 map01240 map01100]
    M00841 Tetrahydrofolate biosynthesis, mediated by PTPS, GTP => THF [PATH:map00790 map01240 map01100]
    M00842 Tetrahydrobiopterin biosynthesis, GTP => BH4 [PATH:map00790 map01240 map01100]
    M00843 L-threo-Tetrahydrobiopterin biosynthesis, GTP => L-threo-BH4 [PATH:map00790 map01240 map01100]
    M00880 Molybdenum cofactor biosynthesis, GTP => molybdenum cofactor [PATH:map00790 map01240 map01100]
    M00988 PreQ1 biosynthesis, GTP => 7-Aminomethyl-7-deazaguanine [PATH:map00790 map01100]
    M00140 C1-unit interconversion, prokaryotes [PATH:map00670 map01240 map01100]
    M00141 C1-unit interconversion, eukaryotes [PATH:map00670 map01240 map01100]
    M00846 Siroheme biosynthesis, glutamyl-tRNA => siroheme [PATH:map00860 map01240 map01100 map01110]
    M00868 Heme biosynthesis, animals and fungi, glycine => heme [PATH:map00860 map01240 map01100 map01110]
    M00121 Heme biosynthesis, plants and bacteria, glutamate => heme [PATH:map00860 map01240 map01100 map01110]
    M00926 Heme biosynthesis, bacteria, glutamyl-tRNA => coproporphyrin III => heme [PATH:map00860 map01240 map01100]
    M00847 Heme biosynthesis, archaea, siroheme => heme [PATH:map00860 map01240 map01100 map01110]
    M00924 Cobalamin biosynthesis, anaerobic, uroporphyrinogen III => sirohydrochlorin => cobyrinate a,c-diamide [PATH:map00860 map01240 map01100]
    M00925 Cobalamin biosynthesis, aerobic, uroporphyrinogen III => precorrin 2 => cobyrinate a,c-diamide [PATH:map00860 map01240 map01100]
    M00122 Cobalamin biosynthesis, cobyrinate a,c-diamide => cobalamin [PATH:map00860 map01240 map01100]
    M00836 Coenzyme F430 biosynthesis, sirohydrochlorin => coenzyme F430 [PATH:map00860 map01240 map01100 map01120]
    M00117 Ubiquinone biosynthesis, prokaryotes, chorismate (+ polyprenyl-PP) => ubiquinol [PATH:map00130 map01240 map01100 map01110]
    M00989 Ubiquinone biosynthesis, O2-independent, prokaryotes, chorismate (+ polyprenyl-PP) => ubiquinol [PATH:map00130 map01240 map01100 map01110]
    M00128 Ubiquinone biosynthesis, eukaryotes, 4-hydroxybenzoate + polyprenyl-PP => ubiquinone [PATH:map00130 map01240 map01100]
    M00116 Menaquinone biosynthesis, chorismate (+ polyprenyl-PP) => menaquinol [PATH:map00130 map01240 map01100 map01110]
    M00930 Menaquinone biosynthesis, futalosine pathway [PATH:map00130 map01240 map01100]
    M00931 Menaquinone biosynthesis, modified futalosine pathway [PATH:map00130 map01240 map01100]
    M00932 Phylloquinone biosynthesis, chorismate (+ phytyl-PP) => phylloquinol [PATH:map00130 map01240 map01100 map01110]
    M00112 Tocopherol/tocotorienol biosynthesis, homogentisate + phytyl/geranylgeranyl-PP => tocopherol/tocotorienol [PATH:map00130 map01240 map01100 map01110]
    M00933 Plastoquinone biosynthesis, homogentisate + solanesyl-PP => plastoquinol [PATH:map00130 map01240 map01100 map01110]
Biosynthesis of terpenoids and polyketides
  Terpenoid backbone biosynthesis
    M00095 C5 isoprenoid biosynthesis, mevalonate pathway [PATH:map00900 map01100 map01110]
    M00849 C5 isoprenoid biosynthesis, mevalonate pathway, archaea [PATH:map00900 map01100 map01110]
    M00096 C5 isoprenoid biosynthesis, non-mevalonate pathway [PATH:map00900 map01100 map01110]
    M00364 C10-C20 isoprenoid biosynthesis, bacteria [PATH:map00900 map01100 map01110]
    M00365 C10-C20 isoprenoid biosynthesis, archaea [PATH:map00900 map01100 map01110]
    M00366 C10-C20 isoprenoid biosynthesis, plants [PATH:map00900 map01100 map01110]
    M00367 C10-C20 isoprenoid biosynthesis, non-plant eukaryotes [PATH:map00900 map01100 map01110]
  Terpenoid biosynthesis
    M01038 Staphyloxanthin biosynthesis, bacteria, farnesyl-PP => staphyloxanthin [PATH:map00906 map01100 map01110]
    M00097 Lycopene biosynthesis, geranylgeranyl-PP => lycopene [PATH:map00906 map01100 map01110]
    M01039 Spirilloxanthin biosynthesis, bacteria, lycopene => spirilloxanthin [PATH:map00906 map01100 map01110]
    M01040 Lutein biosynthesis, plants, lycopene => lutein [PATH:map00906 map01100 map01110]
    M01041 Bacterioruberin biosynthesis, archaea, lycopene => bacterioruberin [PATH:map00906 map01100 map01110]
    M01042 Neurosporaxanthin biosynthesis, fungi, lycopene => neurosporaxanthin [PATH:map00906 map01100 map01110]
    M01043 Okenone biosynthesis, bacteria, lycopene => okenone [PATH:map00906 map01100 map01110]
    M01045 Zeaxanthin biosynthesis, lycopene => beta-carotene => zeaxanthin [PATH:map00906 map01100 map01110]
    M01046 Xanthophyll cycle [PATH:map00906 map01100 map01110]
    M00372 Abscisic acid biosynthesis, plants, 9'-cis-neoxanthin/9-cis-violaxanthin => abscisic acid [PATH:map00906 map01100 map01110]
    M01044 Astaxanthin biosynthesis, beta-carotene => astaxanthin [PATH:map00906 map01100 map01110]
    M00371 Castasterone biosynthesis, plants, campesterol => castasterone [PATH:map00905 map01100 map01110]
    M00927 Gibberellin A12 biosynthesis, plants, GAPP => GA12 [PATH:map00904 map01100 map01110]
    M00928 Gibberellin A4/A1 biosynthesis, plants, GA12/GA53 => GA4/GA1 [PATH:map00904 map01100 map01110]
    M00929 Gibberellin A1 biosynthesis, GGPP => GA1 [PATH:map00904 map01100 map01110]
  Macrolide biosynthesis
    M00773 Tylosin biosynthesis, methylmalonyl-CoA + malonyl-CoA => tylactone => tylosin [PATH:map00522 map01100 map01110]
    M00934 Mycinamicin biosynthesis, malonyl-CoA + methylmalonyl-CoA => protomycinolide IV => mycinamicin II [PATH:map00522 map01100 map01110]
    M00774 Erythromycin biosynthesis, propanoyl-CoA + methylmalonyl-CoA => deoxyerythronolide B => erythromycin A/B [PATH:map00522 map01100 map01110]
    M00775 Oleandomycin biosynthesis, malonyl-CoA + methylmalonyl-CoA => 8,8a-deoxyoleandolide => oleandomycin [PATH:map00522 map01100 map01110]
    M00776 Pikromycin/methymycin biosynthesis, methylmalonyl-CoA + malonyl-CoA => narbonolide/10-deoxymethynolide => pikromycin/methymycin [PATH:map00522 map01100 map01110]
    M00777 Avermectin biosynthesis, 2-methylbutanoyl-CoA/isobutyryl-CoA => 6,8a-Seco-6,8a-deoxy-5-oxoavermectin 1a/1b aglycone => avermectin A1a/B1a/A1b/B1b [PATH:map00522 map01100 map01110]
  Enediyne biosynthesis
    M00824 9-membered enediyne core biosynthesis, malonyl-CoA => 3-hydroxyhexadeca-4,6,8,10,12,14-hexaenoyl-ACP => 9-membered enediyne core [PATH:map01059 map01100 map01110]
    M00825 10-membered enediyne core biosynthesis, malonyl-CoA => 3-hydroxyhexadeca-4,6,8,10,12,14-hexaenoyl-ACP => 10-membered enediyne core [PATH:map01059 map01100 map01110]
    M00826 C-1027 benzoxazolinate moiety biosynthesis, chorismate => benzoxazolinyl-CoA [PATH:map01059 map01100 map01110]
    M00827 C-1027 beta-amino acid moiety biosynthesis, tyrosine => 3-chloro-4,5-dihydroxy-beta-phenylalanyl-PCP [PATH:map01059 map01100 map01110]
    M00828 Maduropeptin beta-hydroxy acid moiety biosynthesis, tyrosine => 3-(4-hydroxyphenyl)-3-oxopropanoyl-PCP [PATH:map01059 map01100 map01110]
    M00829 3,6-Dimethylsalicylyl-CoA biosynthesis, malonyl-CoA => 6-methylsalicylate => 3,6-dimethylsalicylyl-CoA [PATH:map01059 map01100 map01110]
    M00830 Neocarzinostatin naphthoate moiety biosynthesis, malonyl-CoA => 2-hydroxy-5-methyl-1-naphthoate => 2-hydroxy-7-methoxy-5-methyl-1-naphthoyl-CoA [PATH:map01059 map01100 map01110]
    M00831 Kedarcidin 2-hydroxynaphthoate moiety biosynthesis, malonyl-CoA => 3,6,8-trihydroxy-2-naphthoate => 3-hydroxy-7,8-dimethoxy-6-isopropoxy-2-naphthoyl-CoA [PATH:map01059 map01100 map01110]
    M00832 Kedarcidin 2-aza-3-chloro-beta-tyrosine moiety biosynthesis, azatyrosine => 2-aza-3-chloro-beta-tyrosyl-PCP [PATH:map01059 map01100 map01110]
    M00834 Calicheamicin orsellinate moiety biosynthesis, malonyl-CoA => orsellinate-ACP => 5-iodo-2,3-dimethoxyorsellinate-ACP [PATH:map01059 map01100 map01110]
    M00833 Calicheamicin biosynthesis, calicheamicinone => calicheamicin [PATH:map01059 map01100 map01110]
  Type II polyketide biosynthesis
    M00778 Type II polyketide backbone biosynthesis, acyl-CoA + malonyl-CoA => polyketide [PATH:map01056 map00253 map01100 map01110]
    M00779 Dihydrokalafungin biosynthesis, octaketide => dihydrokalafungin [PATH:map01057 map01100 map01110]
    M00780 Tetracycline/oxytetracycline biosynthesis, pretetramide => tetracycline/oxytetracycline [PATH:map00253 map01057 map01100 map01110]
    M00823 Chlortetracycline biosynthesis, pretetramide => chlortetracycline [PATH:map00253 map01057 map01100 map01110]
    M00781 Nogalavinone/aklavinone biosynthesis, deoxynogalonate/deoxyaklanonate => nogalavinone/aklavinone [PATH:map01057 map01100 map01110]
    M00782 Mithramycin biosynthesis, 4-demethylpremithramycinone => mithramycin [PATH:map01057 map01100 map01110]
    M00783 Tetracenomycin C/8-demethyltetracenomycin C biosynthesis, tetracenomycin F2 => tetracenomycin C/8-demethyltetracenomycin C [PATH:map01057 map01100 map01110]
    M00784 Elloramycin biosynthesis, 8-demethyltetracenomycin C => elloramycin A [PATH:map01057 map01100 map01110]
  Polyketide sugar unit biosynthesis
    M00794 dTDP-6-deoxy-D-allose biosynthesis [PATH:map00523 map01250 map01100 map01110]
    M00795 dTDP-beta-L-noviose biosynthesis [PATH:map00523 map01250 map01100 map01110]
    M00796 dTDP-D-mycaminose biosynthesis [PATH:map00523 map01250 map01100 map01110]
    M00797 dTDP-D-desosamine biosynthesis [PATH:map00523 map01250 map01100 map01110]
    M00798 dTDP-L-mycarose biosynthesis [PATH:map00523 map01250 map01100 map01110]
    M00799 dTDP-L-oleandrose biosynthesis [PATH:map00523 map01250 map01100 map01110]
    M00800 dTDP-L-megosamine biosynthesis [PATH:map00523 map01250 map01100 map01110]
    M00801 dTDP-L-olivose biosynthesis [PATH:map00523 map01250 map01100 map01110]
    M00802 dTDP-D-forosamine biosynthesis [PATH:map00523 map01250 map01100 map01110]
    M00803 dTDP-D-angolosamine biosynthesis [PATH:map00523 map01250 map01100 map01110]
Biosynthesis of other secondary metabolites
  Biosynthesis of phytochemical compounds
    M00039 Monolignol biosynthesis, phenylalanine/tyrosine => monolignol [PATH:map00940 map01100 map01110]
    M00137 Flavanone biosynthesis, phenylalanine => naringenin [PATH:map00940 map00941 map01100 map01110]
    M00940 Flavanone biosynthesis, p-coumaroyl-CoA => liquiritigenin [PATH:map00941 map01100 map01110]
    M00138 Flavonoid biosynthesis, naringenin => pelargonidin [PATH:map00941 map01100 map01110]
    M00941 Isoflavone biosynthesis, liquiritigenin/naringenin => daidzein/genistein [PATH:map00943 map01100 map01110]
    M00942 Pterocarpan biosynthesis, daidzein => medicarpin [PATH:map00943 map01100 map01110]
    M00966 Equol biosynthesis, daidzein => equol [PATH:map00946 map01100]
    M00967 Flavone degradation, luteolin/apigenin => DHCA/phloretate [PATH:map00946 map01100]
    M00962 Psilocybin biosynthesis, tryptophan => psilocybin [PATH:map00901 map01100 map01110]
    M00963 Chanoclavine aldehyde biosynthesis, tryptophan => chanoclavine-I aldehyde [PATH:map00901 map01100 map01110]
    M00964 Fumigaclavine biosynthesis, chanoclavine-I aldehyde => fumigaclavine C [PATH:map00901 map01100 map01110]
    M00981 Geissoschizine biosynthesis, tryptophan => geissoschizine [PATH:map00901 map01100 map01110]
    M00979 Ajmaline biosynthesis, geissoschizine => ajmaline [PATH:map00901 map01100 map01110]
    M00980 Strychnine biosynthesis, geissoschizine => strychnine [PATH:map00901 map01100 map01110]
    M00965 Vinblastine biosynthesis, geissoschizine => vinblastine [PATH:map00901 map01100 map01110]
    M00943 Reticuline biosynthesis, dopamine + 4HPAA => (S)-reticuline [PATH:map00950 map01100 map01110]
    M00944 Morphine biosynthesis, (S)-reticuline => morphine [PATH:map00950 map01100 map01110]
    M00945 Sanguinarine biosynthesis, (S)-reticuline => sanguinarine [PATH:map00950 map01100 map01110]
    M00946 Noscapine biosynthesis, (S)-reticuline => noscapine [PATH:map00950 map01100 map01110]
    M00961 Betacyanin biosynthesis, L-tyrosine => amaranthin [PATH:map00965 map01100 map01110]
    M00370 Glucosinolate biosynthesis, tryptophan => glucobrassicin [PATH:map00380 map00966 map01210 map01100 map01110]
    M00900 Crocin biosynthesis, crocetin => crocin [PATH:map00999 map01100 map01110]
    M00971 QS-7 biosynthesis, 2,3-epoxysqualene => QS-7 [PATH:map00999 map01100 map01110]
    M00894 Cannabidiol biosynthesis, malonyl-CoA => cannabidiol/dronabinol [PATH:map00999 map01100 map01110]
    M00953 Mugineic acid biosynthesis, methionine => 3-epihydroxymugineic acid [PATH:map00999 map01100 map01110]
    M00952 Benzoxazinoid biosynthesis, indoleglycerol phosphate => DIMBOA-glucoside [PATH:map00999 map01100 map01110]
    M00902 Podophyllotoxin biosynthesis, coniferyl alcohol => podophyllotoxin [PATH:map00999 map01100 map01110]
  Biosynthesis of beta-lactams
    M00672 Penicillin biosynthesis, aminoadipate + cycteine + valine => penicillin [PATH:map00311 map01100 map01110]
    M00673 Cephamycin C biosynthesis, aminoadipate + cycteine + valine => cephamycin C [PATH:map00311 map01100 map01110]
    M00675 Carbapenem-3-carboxylate biosynthesis, pyrroline-5-carboxylate + malonyl-CoA => carbapenem-3-carboxylate [PATH:map00332 map01100 map01110]
    M00736 Nocardicin A biosynthesis, L-pHPG + arginine + serine => nocardicin A [PATH:map00261 map01100 map01110]
    M00674 Clavaminate biosynthesis, arginine + glyceraldehyde-3P => clavaminate [PATH:map00331 map01100 map01110]
  Biosynthesis of other antibiotics
    M00877 Kanosamine biosynthesis, glucose-6P => kanosamine [PATH:map00998 map01100 map01110]
    M00889 Puromycin biosynthesis, ATP => puromycin [PATH:map00998 map01100 map01110]
    M00815 Validamycin A biosynthesis, sedoheptulopyranose-7P => validamycin A [PATH:map00525 map01100 map01110]
    M00904 Dapdiamides biosynthesis, L-2,3-diaminopropanoate => dapdiamide A/B/C [PATH:map00998 map01100 map01110]
    M00787 Bacilysin biosynthesis, prephenate => bacilysin [PATH:map00998 map01100 map01110]
    M00785 Cycloserine biosynthesis, arginine/serine => cycloserine [PATH:map00998 map01100 map01110]
    M00848 Aurachin biosynthesis, anthranilate => aurachin A [PATH:map00998 map01100 map01110]
    M00788 Terpentecin biosynthesis, GGAP => terpentecin [PATH:map00998 map01100 map01110]
    M00819 Pentalenolactone biosynthesis, farnesyl-PP => pentalenolactone [PATH:map00998 map01100 map01110]
    M00903 Fosfomycin biosynthesis, phosphoenolpyruvate => fosfomycin [PATH:map00998 map01100 map01110]
    M00890 Roseoflavin biosynthesis, FMN => roseoflavin [PATH:map00998 map01100 map01110]
    M00951 Cremeomycin biosynthesis, aspartate/3,4-AHBA => cremeomycin [PATH:map00998 map01100 map01110]
    M00969 Fumagillin biosynthesis, farnesyl-PP => fumagillin [PATH:map00998 map01100 map01110]
  Biosynthesis of other fungal compounds
    M00661 Paspaline biosynthesis, geranylgeranyl-PP + indoleglycerol phosphate => paspaline [PATH:map00403 map01100 map01110]
    M00786 Fumitremorgin alkaloid biosynthesis, tryptophan + proline => fumitremorgin C/A [PATH:map00404 map01100 map01110]
    M00937 Aflatoxin biosynthesis, malonyl-CoA => aflatoxin B1 [PATH:map00254 map01100 map01110]
    M00893 Lovastatin biosynthesis, malonyl-CoA => lovastatin acid [PATH:map00997 map01100 map01110]
    M00891 Ditryptophenaline biosynthesis, tryptophan + phenylalanine => ditryptophenaline [PATH:map00997 map01100 map01110]
    M00901 Fumiquinazoline biosynthesis, tryptophan + alanine + anthranilate => fumiquinazoline [PATH:map00997 map01100 map01110]
  Biosynthesis of other bacterial compounds
    M00814 Acarbose biosynthesis, sedoheptulopyranose-7P => acarbose [PATH:map00525 map01100 map01110]
    M00789 Rebeccamycin biosynthesis, tryptophan => rebeccamycin [PATH:map00404 map01100 map01110]
    M00790 Pyrrolnitrin biosynthesis, tryptophan => pyrrolnitrin [PATH:map00404 map01100 map01110]
    M00805 Staurosporine biosynthesis, tryptophan => staurosporine [PATH:map00404 map01100 map01110]
    M00808 Violacein biosynthesis, tryptophan => violacein [PATH:map00404 map01100 map01110]
    M00835 Pyocyanine biosynthesis, chorismate => pyocyanine [PATH:map00405 map01100 map01110]
    M00837 Prodigiosin biosynthesis, L-proline => prodigiosin [PATH:map00333 map01100 map01110]
    M00838 Undecylprodigiosin biosynthesis, L-proline => undecylprodigiosin [PATH:map00333 map01100 map01110]
    M00918 Aerobactin biosynthesis, lysine => aerobactin [PATH:map00975 map01100 map01110]
    M01053 Deferoxamine biosynthesis, lysine => deferoxamine E/B [PATH:map00975 map01100 map01110]
    M01054 Schizokinen biosynthesis, glutamate => schizokinen [PATH:map00975 map01100 map01110]
    M01055 Putrebactin biosynthesis, putrescine => putrebactin [PATH:map00975 map01100 map01110]
    M01056 Alcaligin biosynthesis, putrescine => alcaligin [PATH:map00975 map01100 map01110]
    M01060 Petrobactin biosynthesis, spermidine => petrobactin [PATH:map00975 map01100 map01110]
    M00876 Staphyloferrin A biosynthesis, L-ornithine => staphyloferrin A [PATH:map00975 map01100 map01110]
    M01057 Rhizoferrin biosynthesis, ornithine + citrate => rhizoferrin [PATH:map00975 map01100 map01110]
    M00875 Staphyloferrin B biosynthesis, L-serine => staphyloferrin B [PATH:map00975 map01100 map01110]
    M01058 Achromobactin biosynthesis, serine + citrate => achromobactin [PATH:map00975 map01100 map01110]
    M01059 Vibrioferrin biosynthesis, serine + citrate => vibrioferrin [PATH:map00975 map01100 map01110]
    M00921 Cyclooctatin biosynthesis, dimethylallyl-PP + isopentenyl-PP => cyclooctatin [PATH:map00997 map01100 map01110]
    M00905 Grixazone biosynthesis, aspartate 4-semialdehyde => grixazone B [PATH:map00997 map01100 map01110]
    M00906 Ethynylserine biosynthesis, lysine => ethynylserine [PATH:map00997 map01100 map01110]
  Biosynthesis of other compounds
    M01047 Juvenile hormone biosynthesis, insects, farnesyl-PP => juvenile hormone III [PATH:map00981 map01100]
    M01013 Molting hormone biosynthesis, insects, 2,22,25-trideoxyecdysone => ecdysone => 20-hydroxyecdysone [PATH:map00981 map01100]
Xenobiotics biodegradation
  Aromatics degradation
    M00538 Toluene degradation, toluene => benzoate [PATH:map00623 map01220 map01100 map01120]
    M00537 Xylene degradation, xylene => methylbenzoate [PATH:map00622 map01220 map01100 map01120]
    M00419 Cymene degradation, p-cymene => p-cumate [PATH:map00622 map01220 map01100 map01120]
    M00547 Benzene/toluene degradation, benzene => catechol / toluene => 3-methylcatechol [PATH:map00361 map00362 map00623 map01220 map01100 map01120]
    M00548 Benzene degradation, benzene => catechol [PATH:map00361 map00362 map01220 map01100 map01120]
    M00551 Benzoate degradation, benzoate => catechol / methylbenzoate => methylcatechol [PATH:map00362 map00622 map01220 map01100 map01120]
    M00637 Anthranilate degradation, anthranilate => catechol [PATH:map00627 map01100 map01120]
    M00568 Catechol ortho-cleavage, catechol => 3-oxoadipate [PATH:map00362 map01220 map01100 map01120]
    M00569 Catechol meta-cleavage, catechol => acetyl-CoA / 4-methylcatechol => propanoyl-CoA [PATH:map00362 map00622 map01220 map01100 map01120]
    M00539 Cumate degradation, p-cumate => 2-oxopent-4-enoate + 2-methylpropanoate [PATH:map00622 map01220 map01100 map01120]
    M00543 Biphenyl degradation, biphenyl => 2-oxopent-4-enoate + benzoate [PATH:map00621 map01220 map01100 map01120]
    M00544 Carbazole degradation, carbazole => 2-oxopent-4-enoate + anthranilate [PATH:map00621 map01220 map01100 map01120]
    M00418 Toluene degradation, anaerobic, toluene => benzoyl-CoA [PATH:map00623 map01220 map01100 map01120]
    M00541 Benzoyl-CoA degradation, benzoyl-CoA => 3-hydroxypimeloyl-CoA [PATH:map00362 map01220 map01100 map01120]
    M00540 Benzoate degradation, cyclohexanecarboxylic acid =>pimeloyl-CoA [PATH:map00362 map01220 map01100 map01120]
    M00534 Naphthalene degradation, naphthalene => salicylate [PATH:map00626 map01220 map01100 map01120]
    M00638 Salicylate degradation, salicylate => gentisate [PATH:map00626 map01100 map01120]
    M00624 Terephthalate degradation, terephthalate => 3,4-dihydroxybenzoate [PATH:map00624 map01220 map01100 map01120]
    M00623 Phthalate degradation, phthalate => protocatechuate [PATH:map00624 map01220 map01100 map01120]
    M00636 Phthalate degradation, phthalate => protocatechuate [PATH:map00624 map01220 map01100 map01120]
    M00878 Phenylacetate degradation, phenylaxetate => acetyl-CoA/succinyl-CoA [PATH:map00360 map01100 map01120]
    M00545 Trans-cinnamate degradation, trans-cinnamate => acetyl-CoA [PATH:map00360 map01220 map01100 map01120]
    M00915 Caffeine degradation, caffeine => xanthine [PATH:map00232 map01100 map01120]

## Signature modules
Gene set
  Pathogenicity
    M00852 Vibrio cholerae pathogenicity signature, toxin coregulated pilus [PATH:map05110 map05111]
    M00850 Vibrio cholerae pathogenicity signature, cholera toxins [PATH:map05110]
    M00542 EHEC/EPEC pathogenicity signature, T3SS and effectors [PATH:map05130]
    M00363 EHEC pathogenicity signature, Shiga toxin [PATH:map05130 map05131]
    M00853 ETEC pathogenicity signature, colonization factors
    M00576 ETEC pathogenicity signature, heat-labile and heat-stable enterotoxins
    M00856 Salmonella enterica pathogenicity signature, typhoid toxin
    M00857 Salmonella enterica pathogenicity signature, Vi antigen
    M00575 Pertussis pathogenicity signature, T1SS [PATH:map05133]
    M00574 Pertussis pathogenicity signature, pertussis toxin [PATH:map05133]
    M00564 Helicobacter pylori pathogenicity signature, cagA pathogenicity island [PATH:map05120]
    M00859 Bacillus anthracis pathogenicity signature, anthrax toxin
    M00860 Bacillus anthracis pathogenicity signature, polyglutamic acid capsule biosynthesis
  Drug resistance
    M00851 Carbapenem resistance [PATH:map01501]
    M00625 Methicillin resistance [PATH:map01501]
    M00627 beta-Lactam resistance, Bla system [PATH:map01501]
    M00745 Imipenem resistance, repression of porin OprD
    M00651 Vancomycin resistance, D-Ala-D-Lac type [PATH:map01502 map02020]
    M00652 Vancomycin resistance, D-Ala-D-Ser type [PATH:map01502 map02020]
    M00704 Tetracycline resistance, efflux pump Tet38
    M00725 Cationic antimicrobial peptide (CAMP) resistance, dltABCD operon [PATH:map01503]
    M00726 Cationic antimicrobial peptide (CAMP) resistance, lysyl-phosphatidylglycerol (L-PG) synthase MprF [PATH:map01503]
    M00730 Cationic antimicrobial peptide (CAMP) resistance, VraFG transporter [PATH:map01503]
    M00744 Cationic antimicrobial peptide (CAMP) resistance, protease PgtE
    M00718 Multidrug resistance, efflux pump MexAB-OprM
    M00639 Multidrug resistance, efflux pump MexCD-OprJ
    M00641 Multidrug resistance, efflux pump MexEF-OprN
    M00642 Multidrug resistance, efflux pump MexJK-OprM
    M00643 Multidrug resistance, efflux pump MexXY-OprM
    M00769 Multidrug resistance, efflux pump MexPQ-OpmE
    M00649 Multidrug resistance, efflux pump AdeABC [PATH:map01501]
    M00696 Multidrug resistance, efflux pump AcrEF-TolC
    M00697 Multidrug resistance, efflux pump MdtEF-TolC
    M00698 Multidrug resistance, efflux pump BpeEF-OprC
    M00700 Multidrug resistance, efflux pump AbcA
    M00702 Multidrug resistance, efflux pump NorB
    M00714 Multidrug resistance, efflux pump QacA
    M00705 Multidrug resistance, efflux pump MepA
    M00746 Multidrug resistance, repression of porin OmpF
  Plant pathogenicity
    M00660 Xanthomonas spp. pathogenicity signature, T3SS and effectors
  Symbiosis
    M00664 Nodulation
Module set
  Metabolic capacity
    M00611 Oxygenic photosynthesis in plants and cyanobacteria
    M00612 Anoxygenic photosynthesis in purple bacteria
    M00613 Anoxygenic photosynthesis in green nonsulfur bacteria
    M00614 Anoxygenic photosynthesis in green sulfur bacteria
    M00617 Methanogen
    M00618 Acetogen
    M00615 Nitrate assimilation
    M00616 Sulfate-sulfur assimilation
